Q845TI6
Arabidopsis thaliana, iPTMnet

Note: the organism is that of the substrates

Substrates (phosphorylation sites) (1):
- CYCD3;1 (CYCLIN D3;1): S343 (RLIMS-P); PMID 16517759
